Pathway: LPS lipid A biosynthesis
Organism: Pseudomonas putida (strain ATCC 700007 / DSM 6899 / JCM 31910 / BCRC 17059 / LMG 24140 / F1)

Class: Bacterial outer membrane biogenesis

Member: Bifunctional protein GlmU, gene glmU (Pput_5293), UniProt A5WBA1, EC 2.7.7.23, 2.3.1.157
  alpha-D-glucosamine 1-phosphate + acetyl-CoA = N-acetyl-alpha-D-glucosamine 1-phosphate + CoA + H(+) [RHEA:13725]
  N-acetyl-alpha-D-glucosamine 1-phosphate + UTP + H(+) = UDP-N-acetyl-alpha-D-glucosamine + diphosphate [RHEA:13509]
  Cofactors: Mg(2+)
  Location: Cytoplasm
  Function: Catalyzes the last two sequential reactions in the de novo biosynthetic pathway for UDP-N-acetylglucosamine (UDP-GlcNAc). The C-terminal domain catalyzes the transfer of acetyl group from acetyl coenzyme A to glucosamine-1-phosphate (GlcN-1-P) to produce N-acetylglucosamine-1-phosphate (GlcNAc-1-P), which is converted into UDP-GlcNAc by the transfer of uridine 5-monophosphate (from uridine 5-triphosphate), a reaction catalyzed by the N-terminal domain.
  Evidence for the pathway: by sequence model
Member: Lipid-A-disaccharide synthase, gene lpxB (Pput_4173), UniProt A5W837, EC 2.4.1.182
  a lipid X + a UDP-2-N,3-O-bis[(3R)-3-hydroxyacyl]-alpha-D-glucosamine = a lipid A disaccharide + UDP + H(+) [RHEA:67828]
  Function: Condensation of UDP-2,3-diacylglucosamine and 2,3-diacylglucosamine-1-phosphate to form lipid A disaccharide, a precursor of lipid A, a phosphorylated glycolipid that anchors the lipopolysaccharide to the outer membrane of the cell.
  Evidence for the pathway: by sequence model
Member: UDP-3-O-acylglucosamine N-acyltransferase, gene lpxD (Pput_4176), UniProt A5W840, EC 2.3.1.191
  a UDP-3-O-[(3R)-3-hydroxyacyl]-alpha-D-glucosamine + a (3R)-hydroxyacyl-[ACP] = a UDP-2-N,3-O-bis[(3R)-3-hydroxyacyl]-alpha-D-glucosamine + holo-[ACP] + H(+) [RHEA:53836]
  Evidence for the pathway: by sequence model
